Regulon: SNF6 regulon
Species: Saccharomyces cerevisiae S288c
Database: YEASTRACT+
Systematic name: YHL025W
Product: Snf6p
Targets: 2640 genes: 0 with DNA binding evidence, 2640 with expression evidence, 0 with both
Sign: positive means that the factor raises the gene's expression

Microarray analysis - WT vs TF Deletion (indirect evidence; Reimand 2010, PMID 20385592). Strain BY4741; S288C; R1158. Condition: Standard YPD conditions Dataset ewxtracted from The Longhorn Array Database (LAD). Transcription factor gene deletion. Genes negatively regulated (836):
SEO1, YAL066W, FLO9, TIM12, RXT2, YBR099C, TFC1, MEC1, TBS1, YSY6, YBR190W, AIM4, DER1, YBR209W, PYC2, OM14, SRB6, RIB5, YBR277C, HMLALPHA1, FYV5, PEX34, SPS22, POF1, LEU2,
NFS1, BUD3, CIT2, YCR006C, ADP1, YCR022C, YCR025C, BPH1, MATALPHA2, MATALPHA1, YCR041W, SED4, ERS1, KIN82, OCA4, HMRA2, AAD3, MPH2, HXT15, THI13, PHO13, OST4, FMP45, YDL218W, GLE1,
RTN2, YDL177C, GID12, CDC36, ENT1, DMO2, ATG9, ARF2, RDI1, STF1, YDL118W, BUG1, UBX3, BRE1, PEX19, UBC9, PBP4, YDL034W, DIA3, OSH2, YDL011C, RMD1, GAL3, YDR010C, MLG1,
SES1, KRS1, VMS1, MAK21, OCA6, AFR1, VTC5, UBC13, YDR094W, MTC5, EKI1, SEC1, UBC1, VPS64, MSS4, YDR215C, FMN1, BUD26, TRS23, VHS1, YDR248C, YDR249C, BTT1, MET32, PMP3,
DPP1, ZIP1, PFU1, SRB7, SUM1, SWR1, YDR344C, KEI1, YPR1, FRQ1, NKP1, SPT3, SHE9, YDR415C, SYF1, SIP1, DYN2, SNX41, BNA7, YDR431W, UTP6, TSA2, SPP41, PKH3, SNM1,
DIG2, RIB3, MZM1, RSM28, VPS3, PUF6, GIN4, SDH7, FPR2, SPS2, API2, YDR526C, QCR7, HSP31, YDR535C, YEL077C, YEL075C, YEL074W, YEL073C, HPA3, TCA17, IES6, YEF1, YEL014C, UBC8,
YEA4, AFG3, MXR1, SPO73, CAJ1, RPL34A, HMF1, GPP2, MET6, YER091C-A, YER097W, AST2, BOI2, SPR6, YER135C, YER137C, RTR1, MAG1, DDI1, PET122, BUR6, RAD4, CHD1, DNF1, CCA1,
ADK2, RAD3, FET5, YPT1, AUA1, YFL006W, SEC4, MSH4, FAR7, CDC26, KEG1, IRC6, PAU11, YGL260W, RTF1, MTO1, YGL230C, YGL218W, POX1, YGL188C, STR3, MND1, HUR1, YIP5, LYS5,
ITC1, SNT2, YGL109W, MRH4, PYC1, ERV14, RNA15, MPO1, MSP1, SCM4, YGR051C, PEF1, YGR064W, GID10, YGR073C, SLX9, NNF2, FHN1, PEX4, RSR1, YGR153W, RTS3, PHB2, PHO81, MPC3,
SDA1, YGR272C, YRF1-3, DFP4, ECM34, YHL041W, ARG4, MYO1, PIH1, NEL1, BRL1, SRB2, RSC30, NAM8, YHR095W, TRA1, BIG1, ERP5, YHR112C, YHR130C, KEL1, SPC97, YHR180W, VTH1, YIL165C,
YIL163C, NDC80, OM45, POR2, YIL102C, AIM19, DFG10, ATG45, SNL1, PDR11, MET28, DAL4, DCG1, YJL220W, YJL215C, LAA1, UBP12, BUD19, YJL152W, MDV1, MRPL49, TPH3, MPP10, MHO1, TMA22,
ESS1, TES1, REC107, NUP85, UTR1, OSM1, RAD7, BNA2, YJR079W, EAF6, ACF4, YJR084W, BUD4, SFC1, RSM7, YJR114W, YJR115W, MET5, MGM101, YJR157W, EAP1, TOR2, MIA40, RSM22, SLD2,
HOT13, YKL066W, GPX1, SPT23, DID4, MET14, RQT4, YKR032W, DID2, GPT2, MET1, YKR070W, AIM29, ECM4, MLP1, BAS1, VBA5, YLL065W, PAU18, AYT1, MHT1, MMP1, RNP1, VPS13, PRP19,
TPO1, BPT1, SSL1, LOT6, YLR012C, GAT3, UBR2, YLR036C, COX12, TRX1, STU2, MLO50, FCF2, SND2, SPC3, FYV7, XYL2, LAM6, EMP46, SRL2, XDJ1, GEP5, SUL2, NYV1, YLR101C,
APC9, SEN2, AHP1, YLR111W, AVL9, USB1, RKM5, PEP3, ASP3-1, YLR156W, ASP3-2, ASP3-3, YLR159W, ASP3-4, SHH4, SEC10, UPS2, TAG1, TFS1, VTA1, PBA1, YKE2, CRR1, CDC123, COA4,
CCC1, BNA5, EST1, LIP2, ERF2, IRC20, LCB5, VPS63, YPT6, BOP2, YLR269C, PIG1, MCM5, SMD2, YLR280C, PUT7, MEC3, GUF1, YLR296W, YHC1, UBC12, IMH1, YLR311C, YLR317W, TMA10,
GRX8, YLR366W, RPS22B, PSY3, CTF3, ATP10, SEI1, CDC73, ATG17, ATG23, SEC39, YLR456W, YML131W, COX14, SEC65, NUP188, RPM2, WAR1, COG8, POB3, ORC1, SML1, RRN11, YML003W, AIM34,
MVP1, BUD22, PEX9, MSS1, TAP42, FAR8, RSF1, RCH1, MIH1, SUB1, ARA2, NUP116, CSM3, AAC1, YMR057C, SEN15, ARG7, KAR5, SOV1, YMR082C, MTG1, ATP25, SRT1, YKU80, EUC1,
ERG29, ATG16, CVM1, ALD2, YMR172C-A, ECM5, FPY1, SSO2, MRPS17, GCV2, SGS1, MRPL24, ICY1, ROT1, INP1, YMR206W, DML1, CEF1, MRPL44, FUS2, DFG5, YMR254C, ROY1, YMR262W, CUE1,
PPA2, RRN9, PRM15, RIT1, UBP15, GLC8, SNO4, YNL337W, SNO2, SNZ2, RPD3, YPT11, CLA4, RFC3, YNL285W, MET2, YNL276C, TOF1, SEC2, YNL266W, LTO1, PDR16, JJJ1, VID27, RTT106,
GCR2, YNL194C, YNL193W, MRPL19, YNL179C, MRPL22, BNI5, YNL165W, IBD2, NSG2, CUZ1, GIM3, MFA2, FYV6, CPT1, TEP1, FAR11, ESBP6, TOM70, YNL115C, RPC19, NOP15, YAF9, INP52, YNL105W,
NST1, YNL089C, TOP2, END3, SAL1, PMS1, SWS2, MTQ1, OCA2, SNI445, BOP3, YNL040W, BDP1, GPI15, IDH1, NCE103, SAM50, ARK1, PBI2, ATG3, SNF12, ZNG1, BIO4, PUL3, MAN2,
YNR077C, YOL166C, YOL163W, YOL162W, YOL160W, ZPS1, FRE7, MED7, RRI2, MSB4, YOL107W, TRM10, AVO1, SDH5, NBA1, NUF2, RIB2, RRT8, LDS2, PEX15, NTG2, YOL035C, SMC5, MIM1, TLG2,
ESC8, HRD1, MDM12, UTP23, DNL4, TSR3, PET127, YOR019W, DDL1, STI1, EXO1, SHE4, YOR041C, ETT1, VHS3, SGT1, VAM10, SGO1, RTS2, WHI5, ARF3, YOR097C, OST2, YOR105W, YOR111W,
CEX1, AZF1, CIM1, RPO31, GCY1, YOR121C, PFY1, LEO1, CAT5, IAH1, ADE2, YOR131C, EFT1, SIA1, ELG1, PNO1, MDM32, RPB2, ATG40, PDR5, SLP1, ISN1, PET123, SME1, YRR1,
YOR169C, YOR170W, MPC54, FYV12, GSP2, YOR186W, MSB1, SPR1, PEX27, LIP5, HIS3, MGM1, AIM41, RUD3, ODC2, ISU2, ESA1, DGA1, TMA16, OSW1, YOR263C, YOR268C, HEM4, RFM1, PLP2,
RDL1, RRP36, UAF30, BUD7, CPA1, ISW2, SNU66, HSH49, GNT1, SCD5, MIP1, UBC11, YOR345C, TFB6, SOG2, PIP2, YOR379C, FIT2, PAU22, YPL278C, PBI1, ATP15, KAR9, PLC1, ACM1,
ATG41, IQG1, ENV7, GRE1, SAR1, SRP72, IPL1, PGC1, YPL205C, AFT2, YIG1, DDC1, GUP2, POS5, MF(ALPHA)1, CUP9, NIP100, SET6, MLH3, RAD53, PRP46, PPT2, MKK2, ISU1, SPO19,
SPC29, YPL108W, DPC25, ATG21, MSY1, PNG1, YTA6, YPL071C, BTS1, VPS28, CWC27, MFM1, LEE1, KTR6, ARL3, VPS16, SSN3, YPL035C, YFS1, SUV3, SKS1, RMI1, ECM23, CTF19, IRC15,
CHL1, TFC8, ULA1, CIT3, YPR003C, ICL2, REC8, YPR012W, CMR3, YPR015C, DSS4, RLF2, CSR2, YPR039W, MSF1, YPR059C, JID1, YPR064W, ISA2, MED1, YPR078C, TEF1, GRS2, SRP54, NVJ2,
SYT1, YPR096C, RPL11A, ISR1, YTH1, RPN7, RPC40, MRD1, PIS1, MRI1, THI22, CTR1, CTF4, YPR136C, RRP9, LOA1, KAR3, YPR142C, NOC4, YPR147C, NCA2, TDA6, SGV1, TIF3, MRP2,
JIP5, VPS4, BET2, YPR177C, AOS1, SEC23, DPM1, GDB1, SKI3, YPR197C, ARR2, ARR3, YPR202W, YPR203W, YAL045C, YAL037W, FUN12, MYO4, YAL004W, ERP1, FLO1, YAR060C, YBL108W, SEA4, AVT5,
TEL1, BOI1, ATG8, CMC2, IAI11, EDE1, YBL044W, STU1, MCM2, HAP3, PEP1, ACH1, YBL012C, NTH2, GAL10, OLA1, PDX3, FIG1, YBR051W, UBP14, YBR064W, ALG14, ARG3, ALY2, IML2,
ICS3, YJL070C, BNA3, LOG1, MAD2, YPL276W, YER160C, YPR137C-B, YPR158W-A, YLL047W, YLR434C

Microarray analysis - WT vs TF Deletion (indirect evidence; Reimand 2010, PMID 20385592). Strain BY4741; S288C; R1158. Condition: Standard YPD conditions Dataset ewxtracted from The Longhorn Array Database (LAD). Transcription factor gene deletion. Genes positively regulated (1804):
YBR089W, PHO3, PHO5, PBY1, YMC2, SND3, AIM3, CYC8, TKL2, TEF2, GRS1, TPS1, VMA2, SHE3, CCZ1, HSL7, CKS1, YBR138C, ATG42, MAK5, SUP45, ADH5, MRPS9, ARA1, APD1,
RIB7, CNS1, AMN1, TOS1, EXO5, UBS1, SSE2, NPL4, SEC66, SWD3, EHT1, DTR1, RPS6B, GDT1, RPS9B, MSI1, PGI1, YBR197C, BEM1, MCM7, KTR3, FTH1, NGR1, SDS24, HPC2,
PDB1, TDP1, MCX1, ARC40, AAG1, ERT1, VVS1, YBR242W, ALG7, GPX2, RRT2, ENP1, HIS7, ARO4, SHM1, YPT10, TSC10, SLM6, EFM2, UBX7, CHK1, PPS1, PAF1, SAF1, APE3,
YBR287W, APM3, CTP1, PHO89, COS2, CHA1, VAC17, KRR1, PRD1, KAR4, SPB1, PBN1, APA1, EMC1, YCL046W, MGR1, PDI1, YCL041C, GLK1, ATG22, SRO9, GFD2, RRP7, HIS4, RNQ1,
GBP2, SGF29, ILV6, CDC10, SAT4, PGK1, RBP95, SRD1, YCR018C-A, YCR023C, PMP1, FEN2, SYP1, ELO2, RRP43, PER1, RRT12, IMG1, BUD23, YCR049C, ARE1, ACL1, RSC6, THR4, PWP2,
YIH1, YCR064C, BUD31, HCM1, RAD18, CPR4, RSA4, SOL2, PAT1, TUP1, YCR087W, FIG2, YCR099C, BRE4, SSB1, YDL228C, GCS1, SHS1, TIM22, TRM8, SEC31, NUS1, VMA1, DLD2, AIR2,
PAR32, YDL172C, SFA1, YDL158C, COP1, YDL144C, CCT4, BPL1, RPO21, PPH21, YDL129W, VCX1, CDC48, RRP42, NSE4, POL3, GET3, YDL096C, PMT1, YDL094C, RAM1, ASM4, SUB2, RPL13A, MRK1,
MDH3, BDF2, SLC1, NPC2, PRP11, YDL041W, NAT1, YDL038C, BSC1, DBP10, ARP2, MRX9, YDL023C, GPD1, CDC7, TSC13, NOP1, SLX5, YDL012C, NTH1, SOK1, SNQ2, RPL4B, YDR015C, GCV1,
DAS2, YDR029W, MRH1, YDR034C-A, ENA2, NRG1, HEM12, CDC34, PST1, EMC10, YOS9, RPS13, IPT1, SNF11, TPS2, SED1, RRP8, RRP1, RLI1, GIS1, MSH6, ARX1, TMN2, YDR109C, FOB1,
APC4, VBA4, TRM1, INO2, SAC6, CCW22, PEX7, SAN1, TAF12, KGD2, YDR149C, CTH1, ENT5, YDR154C, CDC37, STB3, ARG82, HMO1, RSM24, NGG1, SAS4, CDC1, ATC1, SND1, CCT6,
RVB1, MSS116, RKM2, MSC2, EBS1, CPP2, GCD6, TCP1, UPC2, AHA1, GTB1, YDR222W, RTN1, LYS4, SEC26, PEX5, MNN10, EXG2, AKR1, HEL2, CIA1, INM2, RTT103, SRP101, SSD1,
DPL1, HDA2, SUR2, BFR2, PRO1, RSC3, PMT7, GIC2, TFB1, SSF2, HIM1, YFT2, SWA2, ASP1, MRPL35, UTP4, YSP2, SKP1, PEX3, GPI8, IRC3, RQC1, YDR338C, YDR340W, YDR341C,
HXT3, SVF1, MRP1, PAL1, YPS7, ATP22, SBE2, TRR1, BCP1, ESC2, SEM1, CDC40, ESF1, MOR1, DXO1, VPS74, ARH1, ARO10, RPP2B, ATO3, EFT2, RVS167, SAC7, RPT3, SXM1,
UTP5, ADE8, RRP17, RPL12B, HKR1, ARO80, RPN9, TIF35, NPL3, YDR433W, GPI17, PPZ2, YDR444W, RPS18A, PPN1, GUK1, NHX1, HEH2, MFA1, PRP3, SNF1, PHO8, IZH1, ITR1, SAM2,
PSP1, GNP1, YRF1-1, SIT1, PRB1, PCM1, RPL12A, AFG1, RML2, FRD1, GLY1, YEL045C, GDA1, UTR4, RAD23, UTR5, HYP2, SPF1, BUD16, VMA3, SNU13, YEL025C, GEA2, EDC3, VAC8,
WBP1, MNN1, PMI40, NUG1, NTF2, TIR1, GCD11, ARB1, KRE29, GLN3, SAH1, TPA1, HOM3, HIS1, FCY2, FCY21, CEM1, VHR2, RRT13, RNR1, VTC1, ALD5, ILV1, TRP2, RPS8B,
SSA4, KAP123, SWI4, SHO1, AVT6, YER119C-A, SCS2, GLO3, YCK3, DSE1, RSP5, NSA2, LCP5, SAK1, COM2, RPS26B, YER134C, GDI1, YER138W-A, EMP65, COX15, UBP5, FTR1, SPT15, UBP3,
YER152C, OXA1, MYG1, COG3, PAB1, BRR2, PDA1, DMC1, ISC10, YRF1-2, YFL067W, YFL066C, YFL064C, COS4, AAD6, ALR2, SWP82, EMP47, RGD2, SEC53, TUB2, RPO41, MOB2, RPL22B, MIL1,
RIM15, YFL032W, HAC1, CAF16, STE2, BST1, BUD27, FRS2, YFL019C, LPD1, MDJ1, CDC4, BLM10, VTC2, NIC96, SAD1, YFR006W, GCN20, UBP6, MIC19, IOC3, YFR018C, CSS2, LSB3, HIS2,
CDC14, SMC2, RPL2A, PHO4, IRC5, SAP155, DUG1, MRX20, CNN1, RMD8, PRE4, RPN12, HXK1, YFR056C, IRC7, ZRT1, FZF1, HXK2, RAI1, GUS1, ANK1, YGL239C, CSE1, ADE57, TAN1,
VRG4, SDT1, YGL217C, NCS6, SPT16, YGL204C, IME4, CDC55, SAE2, XRN1, ROK1, SUA5, AIM14, ARI1, ARO2, ROG1, FLC3, SEC27, RPL1B, CEG1, RSM23, RPS2, NAB2, PRP43, COQ8,
YGL114W, TAF6, NSA1, CUE3, ARC1, RPL28, LSG1, USE1, SRM1, VPS45, PAN2, MAD1, SCY1, MIY3, DBP3, HNM1, AFT1, SDS23, OLE1, TYW3, TIF4632, RPT6, HEM2, OCH1, MIG1,
AGA2, RPL24A, RPL30, SCW11, CWH41, TRP5, PGD1, PIB2, STT3, CKB1, ATE1, KAP122, PUF4, PMA1, CDH1, ERG26, EFM5, PEX31, TFG2, ECT1, SEC9, SNU71, UGA1, VMA7, MTL1,
THG1, YGR025W, YGR026W, IMO32, TIM21, CAX4, ACB1, KSS1, BUD9, RME1, TFC4, YGR054W, MUP1, ADE6, VHT1, YGR067C, ART5, PAC10, YGR079W, TOM20, MRP13, RPL11B, PIL1, PDC6, CTT1,
UTP22, PRP31, VAS1, PCP1, NOP7, VOA1, CLB1, YGR111W, SHY1, YGR114C, YGR115C, YGR117C, RPS23A, NUP57, MEP1, YGR122W, YGR122C-A, PPT1, ASN2, VSB1, UTP8, YGR130C, PHB1, CAF130, LSB1,
TPO2, VPS62, SKN1, ENP2, NAT2, RPL24B, YGR151C, CYS4, CHO2, NSR1, YGR160W, TIF4631, GTR2, RBG2, ERG1, YGR176W, ATF2, PBP1, RNR4, TYS1, HGH1, HIP1, PDX1, SKI6, SNG1,
YPP1, PMT6, ELP2, ADE3, YGR210C, ZPR1, RPS0A, GPI1, CRM1, TOS2, YHB1, MIC26, YGR237C, PFK1, YAP1802, NOP19, ENO1, COQ6, YGR259C, TNA1, APL6, MES1, YGR265W, YGR266W, FOL2,
HUA1, TAF1, RNH70, CWC22, SCW4, BGL2, ZUO1, BIO2, PAU12, COS6, YHL050C, YHL049C, COS8, EFM1, SBP1, RPL8A, GUT1, GOS1, OCA5, RIM101, SNF6, RIM4, OPI1, APM2, MCO14,
YHL017W, YHL012W, YAP3, YHL008C, STE20, YHL005C, MRP4, LAG1, HSE1, TCD1, GPA1, STP2, ERG11, TDA3, RPL27A, VPS29, ARD1, DED81, YHR020W, MAS2, THR1, RPN1, DAP2, SLT2, RRM3,
ERC1, PUT2, BCD1, NCP1, DOG2, INM1, YHK8, FSH1, COX6, CUP1-1, CUP1-2, VMA22, GIC1, RPP1, PAN5, SSZ1, HTD2, RRP4, TRM5, PCL5, ERG7, NOP10, OSH3, QNS1, PTC7,
NMD2, YHR078W, IRE1, LRP1, SAM35, IPI1, GAR1, HXT1, HXT5, PAL2, GEP4, SBE22, CDC12, GGA2, APE4, BZZ1, DMA1, TOM71, SET1, YHS7, FUR1, ARP1, YHR131C, NSG1, YCK1,
SPL2, ARO9, RPL42B, DSE2, RPC10, DCD1, YHR145C, CRP1, IMP3, SKG6, PEX28, MTC6, SPO12, SOL3, CDC23, MTG2, DBP8, NMD3, ENO2, STB5, OYE2, PFS1, IKI1, GPI16, PTH1,
ERG9, LNP1, MDM31, UTP9, RIX1, AIM18, RPN10, PPX1, RPS4B, MNL1, SCH9, SET5, BAT1, FLO5, YHR213W, YHR214W, PHO12, IMD2, YHR218W, YHR219W, YIL177C, CSS1, NIT1, SUC2, AIM20,
UBP7, SLN1, PAN6, SSL2, CCT2, YIL141W, AXL2, TMA108, FLX1, RPL16A, ASG1, MET18, RRT14, KGD1, AYR1, SIM1, QDR2, RPI1, PRM5, HIS5, HPM1, SEC24, YIL108W, MOB1, SLM1,
DPH1, LYS12, YIL092W, UTP25, ICE2, AVT7, KTR7, SDS3, THS1, SEC28, RPN2, PCI8, MAM33, RPS24B, YIL067C, YRB2, ARC15, YIL060W, YIL059C, PCL7, SYG1, AGE2, CBR1, GVP36, TED1,
NOT3, CST6, CKA1, BCY1, ULP2, SSM4, YKE4, TIM44, RPB3, FAF1, BAR1, MNT3, TIR3, DOT5, FAA3, EPS1, BET1, SGN1, AIM21, DJP1, PAN1, DSN1, STS1, SQT1, DAL81,
MND2, YVH1, MGA2, LYS1, NRE1, YIR043C, YIR044C, OPT1, NUC1, RCY1, ACO2, PHO90, ELO1, YJL193W, MNN11, CPS1, SET2, ERG20, TPK1, JJJ2, HSP150, CIS3, FAR1, VPS35, SFH5,
ROQ1, TIM17, RPB4, TIF2, PBS2, GCD14, MTC1, RPE1, CCT7, GZF3, GSH1, SAP185, RNR2, YJL017W, CCT3, VTC4, RPC17, NOP9, YJL009W, CCT8, CTK2, SYS1, OST1, AVT1, SUI2,
TDH2, YJR015W, ILV3, MDE1, RBH2, GEA1, YJR038C, URB2, SSC1, TAH11, CYC1, KCH1, CCT5, TOR1, RFC2, HAM1, LIA1, YJR071W, NPA3, CDC11, MIR1, YJR087W, VPS25, SOD1, ECM27,
TDA4, JHD2, ATP2, RPS5, YJR124C, ENT3, VPS70, EFM3, STR2, MNS1, NMD5, XPT1, SGM1, TTI2, HOM6, HIR3, IPA1, PMT4, RPS4A, HMS2, BAT2, YJR149W, DAN4, PGU1, URA1,
DOA1, SAC1, UBA1, STE6, PTK1, PEX1, DPH2, CNB1, LOT5, FAS1, PRS1, RPL17A, LST4, ZRT3, TPO5, SNU114, EBP2, MCD4, PIR1, PIR3, KDX1, ELF1, APE2, RPS27A, YKL153W,
GPM1, DBR1, AVT3, RPC25, LTV1, TGL1, APL2, MYO3, PMU1, PGM1, RRN3, OAC1, VPH2, PRR1, YKL115C, RAD27, ABF1, KTI12, AAT1, GFA1, APE1, CWP2, CWP1, BUD2, CAB3,
TEF4, VMA5, DHR2, PSG1, MUD2, LHS1, STB6, OSI1, YKL070W, NUP100, MNR2, FBA1, TOA2, OAR1, CSE4, ANR2, DCW1, PHD1, NFU1, PTM1, RGT1, YKL036C, UGP1, TUL1, YKL033W-A,
TTI1, IXR1, MAE1, TFA1, TCD2, URA6, CDC16, MAK11, SWD2, ATP7, PRP40, UFD4, MRT4, LAC1, CAP1, RPL14A, BYE1, AUR1, MRP17, MRPL13, RSC4, YKR012C, PRY2, MIC60, HEL1,
YKR018C, ALY1, NTR2, DBP7, RPC37, GCN3, BCH2, SPC34, UTH1, SHB17, UIP5, YKR045C, PLN1, NAP1, TRK2, YSR3, TRM2, RPS21A, TIF1, KTR2, LAS1, OAF3, PAM17, YKR073C, MTD1,
RPF2, NUP133, MRPL20, OMA1, TVP38, SRP40, PTR2, ESL2, YLL066C, YCT1, FRE6, RPL8B, FPS1, YLL037W, GRC3, FRA1, HSP104, SSA2, POM33, SPA2, KNS1, COX19, DPS1, SOF1, PSR1,
DRS1, MMM1, SFI1, DNM1, NOC3, PAM18, PPR1, PML1, MEU1, POM34, YEH2, SDO1, RPL15A, AFB1, YLR041W, NFG1, PDC1, RPS0B, SHM2, FRS1, RPL10, YLR076C, EMP70, ARP6, GAA1,
ALT1, ICT1, CCW12, HOG1, YPS1, DIP2, PDC5, NHA1, SLS1, SPE4, STM1, YLR152C, ACS2, DPH5, CBF5, RFX1, YLR179C, SAM1, MMR1, NCW2, NOP56, YLR198C, ENT2, HRD3, SEC13,
TUB4, FRE1, UTP13, YLR230W, THI7, CSC1, MAP1, YEF3, YLR257W, HSP60, RED1, RPS28B, YLR278C, CTS1, GSP1, EXG1, ACO1, MMS22, NMA1, JIP3, MID2, YLR334C, VRP1, YLR338W, YLR339C,
RPP0, FKS1, GAS2, RPL26A, KAP95, DIC1, ORM2, TAL1, ILV5, RSC2, ADE13, ELO3, SEC61, YLR379W, CSR1, RPS29A, STE23, CCW14, AFG2, SKI2, DUS4, UTP21, INA1, PUN1, URA4,
MAG2, CRN1, IMD3, ECM30, CAR2, RPS1A, ECM7, VMA6, RPL6B, FPR4, LEU3, SST2, YLR463C, YLR464W, YLR465C, YRF1-4, YRF1-5, YML133C, COS3, ERO1, RSC9, ERG13, PGA3, PHO84, NAB6,
ATR1, VAN1, TAF8, COQ5, ZDS2, URA5, ALO1, DUS1, CPR3, HMG1, FPR3, RPL6A, RPS1B, NTE1, IMD4, SUR7, GAL80, GSF2, PRP39, YMD8, USA1, YOX1, APT1, UNG1, OST6,
TAF11, TRM9, UBX2, SPT5, YAP1, PLB2, PLB1, ERG5, MRPL3, HOF1, MSN2, CCS1, MCM1, YMR046W-A, ERB1, STV1, FET3, RNA14, MOT3, SEC14, NAM7, YMR085W, YMR086C-A, NPL6, AIP1,
UTP15, YMR099C, ILV2, MGR3, ASC1, ADE17, RPL15B, STO1, DLT1, DPI35, RPS16A, NDE1, TIF34, NUP53, RIM13, YMR155W, AIM36, YMR158C-A, PAH1, DDR48, YMR173W-A, HSC82, CLN1, TOM40, PFK2,
SCJ1, GAS3, GUA1, RNH1, RNA1, BCH1, RPL20A, ZRC1, FAA4, HOR7, RSN1, DSK2, PRC1, ADE4, ADH2, YMR304C-A, SCW10, GAS1, PSE1, NIP1, UPA2, DIA1, ADH6, COS1, AAD14,
PEX6, EGT2, PFA3, KRE1, EMW1, MCK1, TOS6, MRX6, CAF40, WSC2, LYP1, FOL1, GIS2, RPA49, CRS1, SLA2, LAP3, ADE12, PPN2, SSB2, SPS18, WHI3, YNL190W, SRP1, PBR1,
APC1, YNL170W, ALF1, YNL146W, AAH1, YNL140C, NCS2, DMA2, DBP2, YNL108C, AVT4, MIC27, PHO23, RPS7B, TCB2, MKS1, MLF3, MSK1, RPL16B, FKH2, RPL9B, SUN4, YDJ1, YNL058C, YNL057W,
MSG5, HDA1, PYP1, SIS1, PHO91, SMM1, ACC1, TIM23, RCF2, YNR021W, MRPL50, SEC12, DBP6, COQ2, YNR042W, AGA1, PET494, LYS9, NOG2, HOL1, DSE4, COS10, ENB1, HPF1, RRP40,
PPM2, PFK27, ALR1, MDH2, TRM13, TRM11, HRP1, RPL18A, SHR5, ZEO1, YOL106W, WSC3, NDJ1, ITR2, SDD3, WRS1, YPQ1, ADH1, BRX1, THP1, PRS5, YOL057W, SPE2, NOP12, RPS15,
RPP2A, PRE6, MSE1, GAS5, MDM38, LAG2, DIS3, TAT2, TOS7, YOL013W-A, PLB3, RCL1, CSI2, SIN3, IZH2, SLG1, TIR4, TIR2, STD1, TMC1, NOB1, ASE1, CKA2, RPL3, GYP1,
NRT1, OST3, YVC1, RKI1, LCB4, MCA1, YOR199W, DED1, PTP2, NPT1, STE13, ABP140, PUS7, SRL1, APC5, CLP1, TUM1, SEC63, TRE2, RPT4, GCD1, PNT1, HRK1, PAC1, VPH1,
YTM1, CAF20, YOR277C, YOR283W, SNF2, YPK9, RRG7, YOR309C, NOP58, PMT3, PRO2, YOR331C, MRS2, ALA1, YOR342C, MNE1, PRT1, MRS6, NUD1, GDH1, ATF1, FRE5, YOR385W, FEX1, ERR1,
ERR2, FEX2, SAM4, MDL2, THI21, YAH1, YPL245W, HSP82, YPL238C, SUI3, RVB2, NSL1, FAS2, NEW1, FLC1, RPL1A, PUS1, RKM1, TYW1, TPK2, YPL197C, NAB3, RTT10, PPQ1, COX10,
MEX67, SVS1, PXA1, KES1, UME1, YPL136W, COX11, RPL5, TBF1, NAN1, BEM3, SSE1, SYH1, ELP4, SEC62, NOG1, ELP3, GPI2, HTC1, RGL1, ALD6, SUR1, MNN9, DIG1, CAM1,
YPL044C, NOP4, MRX11, EGD1, PMA2, SVL3, PHO85, TRM44, MET12, RAD1, VTC3, HST2, RQC2, YPR002C-A, AIM45, RPA135, TIF6, APL4, HTS1, VMA13, TIP41, TIF5, SPE3, TKL1, OPY2,
YPR076W, ASA1, BDH1, ECM1, FLC2, GEM1, PTA1, ERV46, CDC24, CLN3, CDC19, FUN19, GIP4, SAW1, MAK16, PMT2, TPD3, NTG1, DEP1, SSA1, EFB1, NUP60, SWD1, RFA1, ADE1,
DFP1, KTD1, MST28, SWH1, YAR064W, PHO11, YAR075W, YBL113C, YBL112C, YBL111C, YBL107W-A, RTG3, SFT2, YBL100C, ATP1, YBL096C, ROX3, ALG3, YBL081W, ILS1, RPS8A, PRS4, PIN4, SEC17, FUI1,
PRE7, HEK2, PET9, YBL028C, NCL1, RFT1, FUS3, SCT1, SLA1, RER2, COQ1, GPI18, RCR1, HHT1, YBR012C, MNN2, KAP104, GAL1, YPK3, RPL4A, HMT1, CSG2, ATP3, QDR3, TCM62,
RPS11B, RFS1, YRO2, MRX18, ORC2, TIP1, BAP2, TAT1, PFF1, YBR075W, ECM33, RPG1, TEC1, RPL19A, AAC3, IST2, RFC5, POL30, KHA1, TOK1, TRL1, TAX4, SCP160, PRY1, PRY3,
APQ13, ARG2, UTP18, YJL068C, NUP82, PEP8, TDH1, GYP6, MHP1, NSP1, NUP192, SNX4, KAR2, HCA4, YAR009C, YDR034C-C, YDR098C-A, YDR170W-A, YDR210C-C, YDR210W-A, CSH1, YDR316W-A, YDR365W-B, YDR365W-A, LYS20,
IMP21, YER138C, YER137C-A, YER159C-A, YGR038C-A, YGR038C-B, YAR010C, YGR027W-A, YGR109W-A, YGR161C-C, YJR027W, YJR028W, YJR026W, YLR035C-A, YLR157C-A, YLR227W-A, YLR256W-A, YLR410W-A, YML040W, YMR045C, GIP2, YNL284C-A, YNL054W-A, YOL103W-B, YOL103W-A,
YOR142W-B, YOR192C-A, YOR343W-B, YOR343W-A, YPL257W-A, YPL257W-B, YBL005W-A, YBR012W-A, YBL101W-A, AAP1, YBL101W-B, YBR012W-B, YCL020W, YDR261W-A, YDR261W-B, YFL002W-B, YGR161W-A, YGR161W-B, YHR214C-B, YHR214C-C, YJR029W, YLR410W-B, YML045W-A, YMR046C, YMR050C,
YMR051C, YOR192C-B, YPR158W-B, YLL044W
